Pathway diagram describing medium- (C6-C12) to long-chain (C12+) fatty acid synthesis enrichment in the Oat1 KO microbiomes
A Kidney-Microbiome Short- and Medium-Chain Fatty Acid Loop Mediated by OAT1: Implications for the Remote Sensing and Signaling Theory. Vladimir S. Ermakov, et al. Int J Mol Sci. 2026 Jun;27(11). PMC13256653, F4

Pathway diagram describing medium- (C6-C12) to long-chain (C12+) fatty acid synthesis enrichment in the Oat1 KO microbiomes. (A) Fatty acid elongation is enriched in the Oat1 KO due to increases in bacterial Fatty acid synthase, bacteria type [EC:2.3.1.-] (fas) (Log2 fold-change 3.25, adj. p-value = 0.0096). Red-highlighted enzymatic steps indicate a significant increase in the abundance of the enzyme in the Oat1 KO microbiome. (B) Diagram explaining odd-chain fatty acid synthesis. Propionyl-CoA, and thus propionate, are rate-limiting in odd-chain fatty acid synthesis and can be used by fabH instead of acetyl-CoA. Red arrows indicate enzymes that are significantly elevated in the Oat1 KO (e.g., fabH, fabB, and fabI). Heptanoate production appears elevated in the Oat1 KO microbiomes according to the odd-chain fatty acid synthesis pathway present in prokaryotes. As indicated in Table 2, heptanoate (Ki 17 µM) interacts with OAT1 with high affinity

Text mining of the figure suggests these Homo sapiens genes: FASN, FAS, CP, CBR4, AN, HTD2, RAN, MECR
Text mining of the figure suggests these Mus musculus genes: Fasn, Fas, fa, Cp, Cbr4, Spl, Far, Htd2, Ran, Mecr, oh
